L-arginine biosynthesis II (acetyl cycle)

Organisms with evidence: Saccharomyces cerevisiae, Corynebacterium glutamicum ATCC 13032, Escherichia coli str. K-12 substr. MG1655, Bacillus subtilis, Pseudomonas aeruginosa, Homo sapiens, Bacillus subtilis subsp. subtilis str. 168, Saccharomyces cerevisiae S288C, Arabidopsis thaliana, Sulfolobus acidocaldarius, Halobacterium salinarum, Mycoplasmoides pneumoniae M129
Source: MetaCyc

Identifier: ARGSYNBSUB-PWY
Pathway class: L-arginine Biosynthesis
Linked pathways: L-glutamate -> L-glutamate Biosynthesis
Expected taxonomic range: Viridiplantae; Fungi; Bacteria; Archaea
Key reactions: N-acetylglutamate synthase; acetylornithine acetyltransferase

Reaction steps:
1. L-glutamate + acetyl-CoA <=> H+ + N-acetyl-L-glutamate + coenzyme A (EC 2.3.1.1; N-ACETYLTRANSFER-RXN)
   enzyme: acetylglutamate synthase, gene not recorded
   enzyme: N-acetylglutamate synthase, gene not recorded (protein ArgJ)
   enzyme: L-glutamate N-acetyltransferase [Saccharomyces cerevisiae], encoded by ARG7 (YMR062C); located in mitochondrial lumen, mitochondrion
   enzyme: L-glutamate N-acetyltransferase [Corynebacterium glutamicum], encoded by cg3035 (Q8NM40)
   enzyme: N-acetylglutamate synthase [Escherichia coli], encoded by argA (b2818); inhibited by Cd2+, Cu2+, O-[L-norvalyl-5]-isourea, L-arginine, L-indospicine, Zn2+, L-citrulline, Hg2+; located in cytosol
   enzyme: N-acetylglutamate synthase [Bacillus subtilis], encoded by argJ; located in cytosol
   enzyme: N-acetylglutamate synthase [Saccharomyces cerevisiae], encoded by ARG2
2. N-acetyl-L-glutamate + ATP <=> N-acetylglutamyl-phosphate + ADP (EC 2.7.2.8; ACETYLGLUTKIN-RXN)
   enzyme: acetylglutamate kinase, gene not recorded
   enzyme: acetylglutamate kinase, gene not recorded (protein ArgB); inhibited by L-arginine
   enzyme: acetylglutamate kinase [Escherichia coli], encoded by argB (b3959); cofactors: Mg2+; located in cytosol
   enzyme: acetylglutamate kinase [Bacillus subtilis], encoded by argB
   enzyme: acetylglutamate kinase [Saccharomyces cerevisiae], encoded by ARG5,6
   follows step 5
3. H+ + N-acetylglutamyl-phosphate + NADPH <=> N-acetyl-L-glutamate 5-semialdehyde + NADP+ + phosphate (EC 1.2.1.38; N-ACETYLGLUTPREDUCT-RXN)
   enzyme: N-acetylglutamylphosphate reductase, gene not recorded
   enzyme: N-acetyl-γ-glutamyl-phosphate reductase, gene not recorded
   enzyme: N-acetylglutamylphosphate reductase [Escherichia coli], encoded by argC (b3958); inhibited by Ni2+, Mn2+, Zn2+, Fe2+, Cu2+, a sulfhydryl reagent; located in cytosol
   enzyme: N-acetylglutamylphosphate reductase [Bacillus subtilis], encoded by argC
   enzyme: N-acetylglutamylphosphate reductase [Saccharomyces cerevisiae], encoded by ARG5,6
4. L-glutamate + N-acetyl-L-glutamate 5-semialdehyde <=> N-acetyl-L-ornithine + 2-oxoglutarate (EC 2.6.1.11; ACETYLORNTRANSAM-RXN)
   enzyme: acetylornithine aminotransferase, gene not recorded; cofactors: pyridoxal 5'-phosphate
   enzyme: N-acetylornithine aminotransferase [Escherichia coli], encoded by gabT (b2662), astC (b1748); cofactors: pyridoxal 5'-phosphate; located in cytosol
   enzyme: acetylornithine aminotransferase, gene not recorded
   enzyme: N-acetylornithine aminotransferase [Escherichia coli], encoded by argD (b3359); cofactors: pyridoxal 5'-phosphate; inhibited by Cu2+, Fe2+, a sulfhydryl reagent; located in cytosol
   enzyme: acetylornithine transaminase [Pseudomonas aeruginosa], encoded by aruC (PA0895)
   enzyme: N-acetylornithine aminotransferase [Bacillus subtilis], encoded by argD
   enzyme: N-acetylornithine aminotransferase [Saccharomyces cerevisiae], encoded by ARG8
5. L-glutamate + N-acetyl-L-ornithine => N-acetyl-L-glutamate + L-ornithine (EC 2.3.1.35; GLUTAMATE-N-ACETYLTRANSFERASE-RXN)
   enzyme: ornithine acetyltransferase, gene not recorded (protein ArgJ)
   enzyme: acetylornithine acetyltransferase [Saccharomyces cerevisiae], encoded by ARG7 (YMR062C); located in mitochondrial lumen, mitochondrion
   enzyme: acetylornithine acetyltransferase [Bacillus subtilis], encoded by argJ; located in cytosol
6. 2 ATP + L-glutamine + hydrogencarbonate + H2O => L-glutamate + carbamoyl phosphate + 2 ADP + phosphate + 2 H+ (EC 6.3.5.5; CARBPSYN-RXN)
   enzyme: carbamoyl-phosphate synthetase, gene not recorded (protein carbamoyl-phosphate synthetase A large subunit + carbamoyl-phosphate synthetase A small subunit); cofactors: Mg2+; activated by K+; inhibited by tetraethylammonium, triethanolamine, Li+, tris, L-arginine, tetramethylammonium
   enzyme: glutamine-dependent carbamoyl-phosphate synthase [Homo sapiens], encoded by CAD (P27708); located in cytoplasm
   enzyme: carbamoyl-phosphate synthase (glutamine-hydrolysing) [Bacillus subtilis], encoded by pyrAA (BSU15510) + pyrAB (BSU15520)
   enzyme: carbamoyl phosphate synthase [Saccharomyces cerevisiae], encoded by URA2 (YJL130C); inhibited by UTP (allosteric); located in cytosol
   enzyme: carbamoyl phosphate synthetase [Escherichia coli], encoded by carB (b0033) + carA (b0032); cofactors: Mg2+; activated by L-ornithine (allosteric), IMP (allosteric), ammonium (allosteric), K+; inhibited by UMP (allosteric), acivicin, cyanate (competitive), 6-diazo-5-oxo-L-norleucine, L-2-amino-4-oxo-5-chloropentanoate, L-azaserine; located in cytosol
   enzyme: carbamoyl-phosphate synthetase [Saccharomyces cerevisiae], encoded by CPA1 (YOR303W) + CPA2 (YJR109C)
   enzyme: carbamoyl phosphate synthetase [Bacillus subtilis], encoded by carB, carA
7. L-ornithine + carbamoyl phosphate <=> H+ + L-citrulline + phosphate (EC 2.1.3.3; ORNCARBAMTRANSFER-RXN)
   enzyme: ornithine carbamoyltransferase [Arabidopsis thaliana], encoded by OTC (At1g75330)
   enzyme: ornithine carbamoyltransferase [Homo sapiens], encoded by OTC (P00480); activated by 2-mercaptoethanol; inhibited by Zn2+, L-norvaline (competitive), L-dithiothreitol; located in cytoplasm, mitochondrial lumen, mitochondrion
   enzyme: L-ornithine carbamoyltransferase [Sulfolobus acidocaldarius], encoded by argF (Saci_1408)
   enzyme: ornithine carbamoyltransferase, catabolic [Halobacterium salinarum], encoded by arcB (VNG_6315G); activated by L-arginine; inhibited by GTP, phosphate, AMP, ADP, ATP, CTP, UTP; located in cytosol
   enzyme: ornithine carbamoyltransferase, gene not recorded
   enzyme: ornithine carbamoyltransferase [Escherichia coli], encoded by argI (b4254); inhibited by L-norvaline, a sulfhydryl reagent, Zn2+ (competitive), phosphate, N-δ-(phosphonoacetyl)-L-ornithine; located in cytosol
   enzyme: ornithine carbamoyltransferase, catabolic [Mycoplasma pneumoniae], encoded by arcB (MPN_306); located in cytosol
   enzyme: ornithine carbamoyltransferase [Escherichia coli], encoded by argF (b0273); inhibited by N-δ-(phosphonoacetyl)-L-ornithine, a sulfhydryl reagent, Zn2+ (competitive); located in cytosol
   enzyme: ornithine carbamoyltransferase [Saccharomyces cerevisiae], encoded by ARG3 (YJL088W)
   enzyme: ornithine carbamoyltransferase, catabolic [Bacillus subtilis], encoded by argF; located in cytosol
   follows step 5
8. L-aspartate + L-citrulline + ATP => H+ + L-arginino-succinate + diphosphate + AMP (EC 6.3.4.5; ARGSUCCINSYN-RXN)
   enzyme: arginosuccinate synthetase, gene not recorded
   enzyme: argininosuccinate synthase [Homo sapiens], encoded by ASS1 (P00966); activated by Mg2+ (allosteric); located in cytoplasm
   enzyme: argininosuccinate synthase, gene not recorded (protein ArgG)
   enzyme: arginosuccinate synthetase [Bacillus subtilis], encoded by argG
   enzyme: arginosuccinate synthetase [Saccharomyces cerevisiae], encoded by ARG1
9. L-arginino-succinate <=> L-arginine + fumarate (EC 4.3.2.1; ARGSUCCINLYA-RXN)
   enzyme: argininosuccinase, gene not recorded
   enzyme: argininosuccinate lyase [Homo sapiens], encoded by ASL (P04424); located in cytoplasm
   enzyme: argininosuccinate lyase [Escherichia coli], encoded by argH (b3960); activated by Ni2+, Co2+; inhibited by a sulfhydryl reagent, Zn2+; located in cytosol
   enzyme: argininosuccinate lyase, gene not recorded
   enzyme: argininosuccinate lyase [Bacillus subtilis], encoded by argH
   enzyme: argininosuccinate lyase [Saccharomyces cerevisiae], encoded by ARG4

Genes (32): ARG7, cg3035, argA, argJ, ARG2, argB, ARG5,6, argC, gabT, astC, argD, aruC, ARG8, CAD, pyrAA, pyrAB, URA2, carB, carA, CPA1, CPA2, OTC, argF, arcB, argI, ARG3, ASS1, argG, ARG1, ASL, argH, ARG4
